MNXR186416: reaction in the MetaNetX namespace

Reaction: 3 malonyl-CoA + 7 NADPH = 8 CO2 + 7 NADP(+) + 8 CoA + Protomycinolide IV + 4 H2O
Not balanced or not checked.
Compounds:
- malonyl-CoA (MNXM1106093; chebi:57384), C24H33N7O19P3S, charge -5, SMILES CC(C)(COP(=O)([O-])OP(=O)([O-])OC[C@H]1O[C@@H](N2C=NC3=C2N=CN=C3N)[C@H](O)[C@@H]1OP(=O)([O-])[O-])[C@@H](O)C(=O)NCCC(=O)NCCSC(=O)CC(=O)[O-]
- NADPH (MNXM738702; chebi:57783), C21H26N7O17P3, charge -4, SMILES NC(=O)C1=CN([C@@H]2O[C@H](COP(=O)([O-])OP(=O)([O-])OC[C@H]3O[C@@H](N4C=NC5=C4N=CN=C5N)[C@H](OP(=O)([O-])[O-])[C@@H]3O)[C@@H](O)[C@H]2O)C=CC1
- CO2 (MNXM13; chebi:16526), CO2, charge 0, SMILES O=C=O
- NADP(+) (MNXM5; chebi:58349), C21H25N7O17P3, charge -3, SMILES NC(=O)C1=CC=C[N+]([C@@H]2O[C@H](COP(=O)([O-])OP(=O)([O-])OC[C@H]3O[C@@H](N4C=NC5=C4N=CN=C5N)[C@H](OP(=O)([O-])[O-])[C@@H]3O)[C@@H](O)[C@H]2O)=C1
- CoA (MNXM727276; chebi:57287), C21H32N7O16P3S, charge -4, SMILES CC(C)(COP(=O)([O-])OP(=O)([O-])OC[C@H]1O[C@@H](N2C=NC3=C2N=CN=C3N)[C@H](O)[C@@H]1OP(=O)([O-])[O-])[C@@H](O)C(=O)NCCC(=O)NCCS
- Protomycinolide IV (MNXM740269; chebi:80021), C21H32O4, charge 0, SMILES CC[C@H]1OC(=O)/C=C/[C@H](C)[C@@H](O)[C@@H](C)C[C@@H](C)C(=O)/C=C/C=C/[C@@H]1C
- H2O (WATER; mnx:WATER), H2O, charge 0, SMILES [H]O[H]

The same reaction in each source database:
- ModelSEED rxn45646: 7 NADPH + 15 H+ + 3 Malonyl-CoA = 4 H2O + 7 NADP + 8 CoA + 8 CO2 + Protomycinolide IV
